Organism: Homo sapiens

Ligands in cell-cell communication lists:
- PTGS2 (Prostaglandin G/H synthase 2): listed by Baccin 2019 (via LIANA), CellTalkDB, EMBRACE (via LIANA), LIANA consensus, LRdb, NicheNet v1, NicheNet v2, OmniPath ligrecextra, Pavlicev 2017, Ramilowski 2015, connectomeDB2020, iTALK; plasma membrane ligand; literature supported; stimulation; PMID 11208866
- PGD2 (made or released through PTGDS): listed by CellChatDB v2, CellPhoneDB v5; Prostaglandin signalling; non-protein signaling; Signaling by Prostaglandin; ligand-receptor; PMID 34949672, 21508345
- PTGDS (Prostaglandin-H2 D-isomerase): listed by OmniPath ligrecextra, Pavlicev 2017; PMID 34949672, 21508345
- Prostaglandin D2: listed by MEBOCOST, MetaLinksDB; metabolite receptor; metabolite activation; metabolite binding; score 980; PMID 29604141
- Prostaglandin J2: listed by MEBOCOST, MetaLinksDB; metabolite receptor; metabolite activation
- 13,14-Dihydro-15-keto PGF2a: listed by MetaLinksDB; metabolite activation; metabolite binding; score 800
- AGT (Angiotensinogen): listed by NicheNet v1; predicted
- AKR1C3 (Aldo-keto reductase family 1 member C3): listed by OmniPath ligrecextra
- ANXA1 (Annexin A1): listed by NicheNet v1; predicted
- APLN (Apelin): listed by NicheNet v1; predicted
- APP (Amyloid-beta precursor protein): listed by NicheNet v1; predicted
- C3 (Complement C3): listed by NicheNet v1; predicted
- C5 (Complement C5): listed by NicheNet v1; predicted
- CCL19 (C-C motif chemokine 19): listed by NicheNet v1; predicted
- CCL20 (C-C motif chemokine 20): listed by NicheNet v1; predicted
- CCL21 (C-C motif chemokine 21): listed by NicheNet v1; predicted
- CCL25 (C-C motif chemokine 25): listed by NicheNet v1; predicted
- CCL27 (C-C motif chemokine 27): listed by NicheNet v1; predicted
- CCL28 (C-C motif chemokine 28): listed by NicheNet v1; predicted
- CCL5 (C-C motif chemokine 5): listed by NicheNet v1; predicted
- CORT (Cortistatin): listed by NicheNet v1; predicted
- CXCL10 (C-X-C motif chemokine 10): listed by NicheNet v1; predicted
- CXCL11 (C-X-C motif chemokine 11): listed by NicheNet v1; predicted
- CXCL12 (Stromal cell-derived factor 1): listed by NicheNet v1; predicted
- CXCL13 (C-X-C motif chemokine 13): listed by NicheNet v1; predicted
- CXCL16 (C-X-C motif chemokine 16): listed by NicheNet v1; predicted
- CXCL2 (C-X-C motif chemokine 2): listed by NicheNet v1; predicted
- CXCL3 (C-X-C motif chemokine 3): listed by NicheNet v1; predicted
- CXCL5 (C-X-C motif chemokine 5): listed by NicheNet v1; predicted
- CXCL6 (C-X-C motif chemokine 6): listed by NicheNet v1; predicted
- CXCL9 (C-X-C motif chemokine 9): listed by NicheNet v1; predicted
- Delta-12-Prostaglandin J2: listed by MetaLinksDB; metabolite activation; metabolite binding; score 833
- GAL (Galanin peptides): listed by NicheNet v1; predicted
- HEBP1 (Heme-binding protein 1): listed by NicheNet v1; predicted
- HPGDS (Hematopoietic prostaglandin D synthase): listed by HPMR (via LIANA)
- INSL5 (Insulin-like peptide INSL5): listed by NicheNet v1; predicted
- Indomethacin: listed by MetaLinksDB; metabolite binding; score 917; metabolite activation
- KNG1 (Kininogen-1): listed by NicheNet v1; predicted
- NMS (Neuromedin-S): listed by NicheNet v1; predicted
- NMU (Neuromedin-U): listed by NicheNet v1; predicted
- NPB (Neuropeptide B): listed by NicheNet v1; predicted
- NPW (Neuropeptide W): listed by NicheNet v1; predicted
- NPY (Pro-neuropeptide Y): listed by NicheNet v1; predicted
- PDYN (Proenkephalin-B): listed by NicheNet v1; predicted
- PENK (Proenkephalin-A): listed by NicheNet v1; predicted
- PF4 (Platelet factor 4): listed by NicheNet v1; predicted
- PGD2 (made or released through AKR1C3): listed by CellChatDB v2; Prostaglandin signalling; non-protein signaling
- PMCH (Pro-MCH): listed by NicheNet v1; predicted
- PNOC (Prepronociceptin): listed by NicheNet v1; predicted
- POMC (Pro-opiomelanocortin): listed by NicheNet v1; predicted
- PPBP (Platelet basic protein): listed by NicheNet v1; predicted
- PPY (Pancreatic polypeptide prohormone): listed by NicheNet v1; predicted
- PTGES (Prostaglandin E synthase): listed by Pavlicev 2017
- PTGES2 (Prostaglandin E synthase 2): listed by Pavlicev 2017
- PTGES3 (Prostaglandin E synthase 3): listed by Pavlicev 2017
- PTGIS (Prostacyclin synthase): listed by Pavlicev 2017
- PYY (Peptide YY): listed by NicheNet v1; predicted
- Prostaglandin E2: listed by MetaLinksDB; metabolite activation
- ProstaglandinD2 (made or released through AKR1C3): listed by CellPhoneDB v5; Signaling by Prostaglandin; ligand-receptor
- RLN3 (Relaxin-3): listed by NicheNet v1; predicted
- SAA1 (Serum amyloid A-1 protein): listed by NicheNet v1; predicted
- SST (Somatostatin): listed by NicheNet v1; predicted
- TBXAS1 (Thromboxane-A synthase): listed by Pavlicev 2017

Receptor: PTGDR2
Protein name: Prostaglandin D2 receptor 2